Mir24-1 (MGI:MGI:2676899)
GO-CAM causal activity model. Organism: Mus musculus.

Annotated activities:
- Mir24-1 has mRNA 3'-UTR binding [PMID 24824656]
- Mir24-1 acts causally upstream of or within myelination [PMID 20805985]
- Mir24-1 acts causally upstream of or within positive regulation of cell population proliferation [PMID 24824656]
- Mir24-1 acts causally upstream of or within negative regulation of gene expression [PMID 24824656]
- Mir24-1 acts causally upstream of or within regulation of viral genome replication [PMID 17613256]
- Mir24-1 acts causally upstream of or within ossification [PMID 25751060]
- Mir24-1 acts causally upstream of or within retina vasculature development in camera-type eye [PMID 21536891]
- Mir24-1 acts causally upstream of or within long-term synaptic potentiation [PMID 25858512]
- Mir24-1 acts causally upstream of or within cellular response to lipopolysaccharide [PMID 18762567]
- Mir24-1 acts causally upstream of or within sensory perception of sound [PMID 23646144]
- Mir24-1 acts causally upstream of or within positive regulation of angiogenesis [PMID 21536891]